MNXR175358: chalcone-flavanone isomerase

Reaction: Chalcones (MNXM1106772) = a flavanone (MNXM729999)
Not balanced or not checked.
Compounds:
- Chalcones (MNXM1106772; seedM:cpd26687), C15H11O4*, charge 0, SMILES [*]C1=CC(O)=CC(O)=C1C(=O)/C=C/C1=CC=C(O)C=C1
- a flavanone (MNXM729999; chebi:28863), C15H2O2*10, charge 0, SMILES [*]C1=C([*])C([*])=C(C2OC3=C(C(=O)C2[*])C([*])=C([*])C([*])=C3[*])C([*])=C1[*]
EC numbers: 5.5.1.6 (chalcone isomerase)

The same reaction in each source database:
- ModelSEED rxn19287 (chalcone-flavanone isomerase; CHALCONE-ISOMERASE-RXN.c; chalcone isomerase; flavanone lyase (decyclizing)): Chalcones = FLAVANONES
- ModelSEED rxn27750 (CHALCONE-ISOMERASE-RXN.d; chalcone isomerase; chalcone-flavanone isomerase; flavanone lyase (decyclizing)): Chalcones = FLAVANONES
